Reaction: (S)-lactate (MNXM1371363) + O2 (MNXM735438) = pyruvate (MNXM23) + H2O2 (MNXM732620)
Mass and charge balanced.
Compounds:
- (S)-lactate (MNXM1371363; chebi:16651), C3H5O3, charge -1, SMILES C[C@H](O)C(=O)[O-]
- O2 (MNXM735438; chebi:15379), O2, charge 0, SMILES O=O
- pyruvate (MNXM23; chebi:15361), C3H3O3, charge -1, SMILES CC(=O)C(=O)[O-]
- H2O2 (MNXM732620; chebi:16240), H2O2, charge 0, SMILES [H]OO[H]

The same reaction in each source database:
- KEGG: (S)-Lactate + Oxygen <=> Pyruvate + Hydrogen peroxide
- MetaCyc: (S)-lactate + dioxygen => pyruvate + hydrogen peroxide
- Rhea: (S)-lactate + O2 = pyruvate + H2O2
- SABIO-RK: O2 + L-Lactate = Pyruvate + H2O2
- ModelSEED: O2 + L-Lactate = Pyruvate + H2O2

Names: (S)-lactate:oxygen 2-oxidoreductase; (S)-2-hydroxy-acid oxidase
EC numbers: 1.1.3.15 ((S)-2-hydroxy-acid oxidase); 1.1.3.2 (Transferred entry: 1.13.12.4)
Source identifiers: KEGG R11996, MetaCyc LACTATE-2-MONOOXYGENASE-RXN, Rhea 55868, SABIO-RK 8049, ModelSEED rxn41759
MetaNetX MNXR145454
